Organism: Polaromonas naphthalenivorans (strain CJ2)

Sub-pathway: L-arginine from L-ornithine and carbamoyl phosphate
Step 2 of 3: Argininosuccinate synthase, gene argG (Pnap_1082), UniProt A1VL71, EC 6.3.4.5
  L-citrulline + L-aspartate + ATP = 2-(N(omega)-L-arginino)succinate + AMP + diphosphate + H(+) [RHEA:10932]
  Location: Cytoplasm
  Evidence for the pathway: by sequence model
Step 3 of 3: Argininosuccinate lyase, gene argH (Pnap_3098), UniProt A1VRW9, EC 4.3.2.1
  2-(N(omega)-L-arginino)succinate = fumarate + L-arginine [RHEA:24020]
  Location: Cytoplasm
  Evidence for the pathway: by sequence model

Sub-pathway: N(2)-acetyl-L-ornithine from L-glutamate
Step 2 of 4: Acetylglutamate kinase, gene argB (Pnap_3479), UniProt A1VSZ8, EC 2.7.2.8
  N-acetyl-L-glutamate + ATP = N-acetyl-L-glutamyl 5-phosphate + ADP [RHEA:14629]
  Location: Cytoplasm
  Evidence for the pathway: by sequence model

Pathway: L-arginine biosynthesis (amino-acid biosynthesis) in Polaromonas naphthalenivorans (strain CJ2).
